Other reactions (part 4 of 36)

ModelSEED model template for mycobacteria. Each reaction is followed by the functional roles that bring it into a model.

H2O + 1-Methyladenosine <=> 1-Methyladenine + RIBOSE (rxn16848; gapfilling)
NADP + dTDP-6-deoxy-L-talose <=> NADPH + H+ + dTDP-4-oxo-L-rhamnose (rxn16855; gapfilling)
NAD + 3b-hydroxy-D5-steroids <=> NADH + H+ + 3-oxo-D5-steroids (rxn16856; gapfilling)
16alpha-Hydroxysteroid + NAD-P-OR-NOP <=> H+ + 16-Oxosteroid + NADH-P-OR-NOP (rxn16857; gapfilling)
17alpha,20alpha-Dihydroxypregn-4-en-3-one + NAD-P-OR-NOP <=> H+ + 17alpha-Hydroxyprogesterone + NADH-P-OR-NOP (rxn16858; gapfilling)
NAD + 3-alpha-hydroxy-5-beta-androstane-17-one <=> NADH + H+ + 5beta-Androstane-3,17-dione (rxn16859; gapfilling)
NADP + 7-Beta-Hydroxysteroids <=> NADPH + H+ + 7-Oxosteroids (rxn16864; gapfilling)
Androsterone + NAD-P-OR-NOP <=> H+ + Androstanedione + NADH-P-OR-NOP (rxn16865; gapfilling)
NAD + (S)-3-hydroxytetradecanoyl-CoA <=> NADH + H+ + 3-Oxotetradecanoyl-CoA (rxn16868; gapfilling)
15(S)-HETE + NAD-P-OR-NOP <=> H+ + 15-OxoETE + NADH-P-OR-NOP (rxn16870; gapfilling)
2 NADP + TETRA-H-BIOPTERIN <=> 2 NADPH + 2 H+ + Biopterin (rxn16871; gapfilling)
GDP-D-rhamnose + NAD-P-OR-NOP <=> H+ + GDP-4-dehydro-D-rhamnose + NADH-P-OR-NOP (rxn16882; gapfilling)
NADP + Lactaldehydes <=> NADPH + H+ + 2-Oxopropanal (rxn16883; gapfilling)
1,5-Anhydro-D-mannitol + NAD-P-OR-NOP <=> H+ + 1,5-Anhydro-D-fructose + NADH-P-OR-NOP (rxn16885; gapfilling)
NAD + Androstan-3alpha,17beta-diol <=> NADH + H+ + 17-BETA-HYDROXYANDROSTAN-3-ONE (rxn16892; gapfilling)
(R)-Pantolactone + Acceptor <=> 2-Dehydropantolactone + Donor-H2 (rxn16993; gapfilling)
2R-hydroxy-carboxylates + Acceptor <=> H+ + 2-Oxo-carboxylates + Donor-H2 (rxn16996; gapfilling)
2 GSH + H+ + A-LIPID-HYDROPEROXIDE <=> 2 H2O + Oxidized glutathione + Lipids (rxn17047; gapfilling)
O2 + 3-Hydroxy-2-methylpyridine-5-carboxylate + NADH-P-OR-NOP <=> 2-(Acetamidomethylene)succinate + NAD-P-OR-NOP (rxn17067; gapfilling)
O2 + H+ + Flavaprenin + NADH-P-OR-NOP <=> H2O + Leachianone G + NAD-P-OR-NOP (rxn17068; gapfilling)
2 O2 + 2 H+ + 5-Epiaristolochene + 2 NADH-P-OR-NOP <=> 2 H2O + Capsidiol + 2 NAD-P-OR-NOP (rxn17076; gapfilling)
NADPH + O2 + H+ + Oxosteroids <=> H2O + NADP + Steroid-Esters (rxn17085; gapfilling)
O2 + H+ + 4,4-Dimethyl-5alpha-cholest-7-en-3beta-ol + NADH-P-OR-NOP <=> H2O + 4beta-Hydroxymethyl-4alpha-methyl-5alpha-cholest-7-en-3beta-ol + NAD-P-OR-NOP (rxn17094; gapfilling)
O2 + 2 H+ + Sarpagan-17-ol + NADH-P-OR-NOP <=> H2O + Sarpagine + NAD-P-OR-NOP (rxn17103; gapfilling)
O2 + H+ + Phenylacetone + NADH-P-OR-NOP <=> H2O + benzylacetate + NAD-P-OR-NOP (rxn17108; gapfilling)
NADPH + O2 + H+ + (24R)-24-hydroxycholesterol => H2O + NADP + (24R)-cholest-5-ene-3-beta,7-alpha,24-triol (rxn17114; gapfilling)
O2 + 4-Anisic acid + Donor-H2 <=> H2O + Formaldehyde + 4-Hydroxybenzoate + Acceptor (rxn17130; gapfilling)
2 O2 + Latia luciferin + Donor-H2 <=> H2O + CO2 + Formate + H+ + Oxidized Latia luciferin + hn + Acceptor (rxn17132; gapfilling)
NADPH + O2 + 3 H+ + 7-O-Methylluteone <=> H2O + NADP + Dihydrofurano-Derivatives (rxn17141; gapfilling)
O2 + Thiophene-2-carbonyl-CoA + Donor-H2 <=> H2O + H+ + 5-Hydroxythiophene-2-carbonyl-CoA + Acceptor (rxn17142; gapfilling)
O2 + Taxa-4,11-diene + Donor-H2 <=> H2O + Taxa-4(20),11(12)-dien-5alpha-ol + Acceptor (rxn17143; gapfilling)
H2O + CDP-4-dehydro-3,6-dideoxy-D-glucose + NAD-P-OR-NOP <=> H+ + CDP-4-dehydro-6-deoxy-D-glucose + NADH-P-OR-NOP (rxn17146; gapfilling)
NADPH + 2 Oxidized-ferredoxins => NADP + H+ + 2 Reduced-ferredoxins (rxn17196; gapfilling)
Formate + Oxidized-cytochromes-c553 <=> CO2 + H+ + Reduced-cytochromes-c553 (rxn17203; gapfilling)
4-Methylcyclohexa-3,5-diene-1,2-cis-diol-1-carboxylic acid + NAD-P-OR-NOP <=> CO2 + 4-Methylcatechol + NADH-P-OR-NOP (rxn17222; gapfilling)
Flavan-3-ols + 2 NAD-P-OR-NOP <=> H+ + Anthocyanidins + 2 NADH-P-OR-NOP (rxn17224; gapfilling)
3 O2 + H+ + 6-(2-Amino-2-carboxyethyl)-7,8-dioxo-1,2,3,4,7,8-hexahydroquinoline- 2,4-dicarboxylate => 2 H2O + 2 H2O2 + 2,4,6-tricarboxylic-pyrrolo[2,3-5,6]quinoline 8,9-quinone (rxn17225; gapfilling)
H2O + 2-Benzazine + Acceptor <=> 1(2H)-Isoquinolinone + Donor-H2 (rxn17232; gapfilling)
H2O + Quinoline + Acceptor <=> 1(2H)-Isoquinolinone + Donor-H2 (rxn17233; gapfilling)
H2O + Quinaldate + Acceptor <=> H+ + Kynurenate + Donor-H2 (rxn17234; gapfilling)
H2O + Cinchonic acid + Acceptor <=> 2-Oxo-1,2-dihydroquinoline-4-carboxylate + Donor-H2 (rxn17235; gapfilling)
3-Oxo-5-Alpha-Steroids + Acceptor <=> 3-Oxo-Delta-4-Steroids + Donor-H2 (rxn17238; gapfilling)
Glycine + 2 Acceptor <=> CO2 + HCN + 2 Donor-H2 (rxn17241; gapfilling)
Thiomorpholine 3-carboxylate + NAD-P-OR-NOP <=> 2 H+ + 3,4-Dehydrothiomorpholine-3-carboxylate + NADH-P-OR-NOP (rxn17244; gapfilling)
H2O + NAD + Saccharopine <=> NADH + L-Glutamate + H+ + Allysine (rxn17247; gapfilling)
NADH + H+ + Acceptor <=> NAD + Donor-H2 (rxn17260; gapfilling)
NAD + Dihydro-Lipoyl-Proteins <=> NADH + H+ + Lipoyl-Protein-N6-lipoyllysine (rxn17269; gapfilling)
Chlorate + Donor-H2 <=> H2O + H+ + Chlorite + Acceptor (rxn17369; gapfilling)
H2O + Methyl-2-alpha-L-fucopyranosyl-beta-D-galactoside => L-Fucose + Methyl beta-D-galactoside (rxn17378; gapfilling)
UDP => UDP-GLUCOSE (rxn17379; gapfilling)
H2O + CPD-8574 <=> 2 H+ + CPD-8575 (rxn17380; gapfilling)
H2O + 2-Deoxy-alpha-D-glucoside <=> 2-Deoxy-D-glucose + Alcohols (rxn17385; gapfilling)
H2O + S-2-Haloacids <=> Halides + R-2-Hydroxyacids (rxn17387; gapfilling)
(S)-2-Hydroxyglutarate + Acceptor <=> 2-Oxoglutarate + Donor-H2 (rxn17388; gapfilling)
O2 + 2-Pyridone + Donor-H2 <=> H2O + 2,5-Dihydroxypyridine + Acceptor (rxn17389; gapfilling)
O2 + Ethylnitronate <=> Acetaldehyde + Nitrite + Unspecified-Degradation-Products (rxn17393; gapfilling)
H2O + NAD + 2-Oxoaldehyde <=> NADH + 2 H+ + 2-Oxo-carboxylates (rxn17396; gapfilling)
H2O + NADP + 2-Oxoaldehyde <=> NADPH + 2 H+ + 2-Oxo-carboxylates (rxn17397; gapfilling)
S-Adenosyl-L-methionine + DNA-Cytosines <=> S-Adenosyl-homocysteine + H+ + DNA-N4-Methylcytosine (rxn17403; gapfilling)
S-Adenosyl-L-methionine + Cytochrome-c-L-methionine <=> S-Adenosyl-homocysteine + Cytochrome-c-S-methyl-methionine (rxn17406; gapfilling)
S-Adenosyl-L-methionine + Cytochrome-c-arginines <=> S-Adenosyl-homocysteine + H+ + Cytochrome-c-N-O-methyl-arginines (rxn17407; gapfilling)
S-Adenosyl-L-methionine + Histone-L-arginines <=> S-Adenosyl-homocysteine + H+ + Histone-N-o-methyl-arginines (rxn17408; gapfilling)
S-Adenosyl-L-methionine + Myelin-L-arginines <=> S-Adenosyl-homocysteine + H+ + Myelin-N-o-methyl-arginines (rxn17409; gapfilling)
S-Adenosyl-L-methionine + RubosCO-lysine <=> S-Adenosyl-homocysteine + RubisCO-N6-methyl-L-lysine (rxn17410; gapfilling)
S-Adenosyl-L-methionine + Phospholipid-Olefinic-Fatty-Acids <=> S-Adenosyl-homocysteine + H+ + CPD-8190 (rxn17416; gapfilling)
S-Adenosyl-L-methionine + tRNA-guanosine18 <=> S-Adenosyl-homocysteine + H+ + 2-O-Methylguanosine18 (rxn17420; gapfilling)
S-Adenosyl-L-methionine + Cytochrome-c-L-lysine <=> S-Adenosyl-homocysteine + H+ + Cytochrome-c-N6-methyl-lysine (rxn17422; gapfilling)
S-Adenosyl-L-methionine + CPD-8580 <=> S-Adenosyl-homocysteine + H+ + CPD-8581 (rxn17423; gapfilling)
S-Adenosyl-L-methionine + m7G(5')pppAm <=> S-Adenosyl-homocysteine + H+ + m7G(5')pppm6Am (rxn17425; gapfilling)
DNA-6-O-Methyl-Guanines + PROT-CYS <=> DNA-Guanines + Protein-S-methyl-L-cysteine (rxn17426; gapfilling)
S-Adenosyl-L-methionine + rRNA-Holder <=> S-Adenosyl-homocysteine + 2-o-methyladenosine-rRNAs (rxn17430; gapfilling)
S-Adenosyl-L-methionine + 8-Hydroxyfurocoumarins <=> S-Adenosyl-homocysteine + H+ + 8-Methoxyfurocoumarins (rxn17431; gapfilling)
S-Adenosyl-L-methionine + PROTEIN-L-BETA-ISOASPARTATES <=> S-Adenosyl-homocysteine + H+ + PROTEIN-L-BETA-ISOSPARTATE-METHYL-ESTERS (rxn17436; gapfilling)
S-Adenosyl-L-methionine + Phospholipid-Olefinic-Fatty-Acids <=> S-Adenosyl-homocysteine + H+ + Phospholipid-Cyclopropane-Fatty-Acids (rxn17437; gapfilling)
CoA + O-Sinapoylglucarolactone => H+ + Sinapoyl-CoA + 1,5-glucarolactone (rxn17455; gapfilling)
1-Alkyl-2-arachidonyl-sn-glycero-3-phosphocholine + 1-Alkyl-sn-glycero-3-phosphoethanolamine <=> 1-Alkyl-2-arachidonyl-sn-glycero-3-phosphoethanolamine + 1-Alkyl-sn-glycero-3-phosphocholines (rxn17458; gapfilling)
3 Malonyl-CoA + N-Methylanthraniloyl-CoA <=> 4 CoA + 3 CO2 + 1,3-Dihydroxy-N-methylacridone (rxn17463; gapfilling)
Malonyl-CoA + Anthocyanidin-3-O-beta-D-glucosides <=> CoA + Anthocyanidin-malonyl-beta-D-glucosides (rxn17466; gapfilling)
D-Glutamine + D-GLUTAMYL-PEPTIDE <=> NH3 + 5-GLUTAMYL-D-GLUTAMYL-PEPTIDE (rxn17488; gapfilling)
Glycine => GSH (rxn17491; gapfilling)
1-4-alpha-D-Glucan <=> Cyclodextrins (rxn17549; gapfilling)
all-trans decaprenyl phosphate => beta-D-Mannosylphosphodecaprenol (rxn17557; gapfilling)
GDP-beta-L-fucose + GnGn-GP <=> GDP + 2 H+ + N(4)-{N-acetyl-beta-D-glucosaminyl-(1,2)-alpha-D-mannosyl-(1,3)-[N-acetyl-beta-D-glucosaminyl-(1,2)-alpha-D-mannosyl-(1,6)]-beta-D-mannosyl-(1,4)-N-acetyl-beta-D-glucosaminyl-(1,4)-[alpha-L-fucosyl-(1,3)]-N-acetyl-beta-D-glucosaminyl}asparagine (rxn17566; gapfilling)
GDP-beta-L-fucose + Protein-Serines <=> GDP + H+ + L-fucose-protein-serine (rxn17570; gapfilling)
NDP-glucoses <=> Nucleoside-Diphosphates (rxn17587; gapfilling)
D-fructofuranosyl-2-1-D-glucopyranosides <=> D-fructofuranosyl-26-D-glucopyranosides (rxn17588; gapfilling)
GDP-beta-L-fucose + GnGn-GP <=> GDP + 2 H+ + N4-{N-acetyl-beta-D-glucosaminyl-(1,2)-alpha-D-mannosyl-(1,3)-[N-acetyl-beta-D-glucosaminyl-(1,2)-alpha-D-mannosyl-(1,6)]-beta-D-mannosyl-(1,4)-N-acetyl-beta-D-glucosaminyl-(1,4)-[alpha-L-fucosyl-(1,6)]-N-acetyl-beta-D-glucosaminyl}asparagine (rxn17611; gapfilling)
S-Adenosyl-L-methionine + tRNA-uridines <=> H+ + 5-Methylthioadenosine + CPD-8539 (rxn17639; gapfilling)
Porphyrans <=> Sulfate + H+ + Porphyran-With-Anhydrogalactose-Residues (rxn17645; gapfilling)
ATP + 3-H-3-M-GLUTARYL-COA-REDUCTASES <=> ADP + 3-H-3-M-GLUTARYL-COA-REDUCTASES-P (rxn17661; gapfilling)
PPi + Purine-Ribonucleosides <=> Phosphate + H+ + Purine-Mononucleotides (rxn17664; gapfilling)
Phosphoramidate + Hexoses => NH3 + Alpha-Hexose-1-Phosphates (rxn17675; gapfilling)
ATP + Beta-adrenergic-receptors <=> ADP + Beta-adrenergic-receptors-P (rxn17684; gapfilling)
ATP + G-protein-coupled-receptors <=> ADP + Phos-G-protein-coupled-receptors (rxn17685; gapfilling)
ATP + Elongation-factor-2 <=> ADP + Elongation-factor-2-P (rxn17688; gapfilling)
ATP + mitogen-activated-protein-kinase-kinase <=> ADP + mitogen-act-protein-kinase-kinase-P (rxn17689; gapfilling)
ATP + LDL-receptor-L-serine <=> ADP + H+ + LDL-receptor-O-phospho-L-serine (rxn17690; gapfilling)
ATP + Receptor-proteins <=> ADP + Phosphorylated-receptor-proteins (rxn17691; gapfilling)
ATP + Branched-chain-2-keto-acid-deHase <=> ADP + Branched-chain-2-keto-acid-deH-P (rxn17692; gapfilling)
ATP + Tyrosine-3-monooxygenases <=> ADP + Phosphorylated-tyrosine-3-monooxygenases (rxn17693; gapfilling)
ATP + Myosin-heavy-chains <=> ADP + Myosin-heavy-chain-phosphates (rxn17694; gapfilling)
AMP + Nucleoside-Triphosphates <=> ADP + Nucleoside-Diphosphates (rxn17701; gapfilling)
Gentamycins + Nucleoside-Triphosphates <=> PPi + H+ + 2-NUCLEOTIDYLGENTAMICIN (rxn17710; gapfilling)
Phosphate <=> Nucleoside-Diphosphates (rxn17714; gapfilling)
CDPcholine + 1-ALKENYL-2-ACYLGLYCEROL <=> CMP + H+ + PLASMENYLCHOLINE (rxn17722; gapfilling)
H2O + ATP + Selenide <=> Phosphate + AMP + 2 H+ + Selenophosphate (rxn17725; gapfilling)
H2O + ATP + Alpha-D-Glucans <=> Phosphate + AMP + 2 H+ + Phospho-alpha-glucans (rxn17726; gapfilling)
H2O + 2,4-Diaminopentanoate + NAD-P-OR-NOP <=> NH3 + H+ + 2-amino-4-ketopentanoate + NADH-P-OR-NOP (rxn17740; gapfilling)
3-Dehydro-L-gulonate + NAD-P-OR-NOP <=> H+ + 2,3-Dioxo-L-gulonate + NADH-P-OR-NOP (rxn17750; gapfilling)
O2 + 3-Hydroxybenzoate + Donor-H2 <=> H2O + 2,3-Dihydroxybenzoate + Acceptor (rxn17755; gapfilling)
H2O + (S)-3-Hydroxy-2-methylpropionyl-CoA => CoA + H+ + (S)-3-Hydroxyisobutyric acid (rxn17759; gapfilling)
3-Oxo-5-Beta-Steroids + Acceptor <=> 3-Oxo-Delta-4-Steroids + Donor-H2 (rxn17768; gapfilling)
3-Oxosteroids + Acceptor <=> 3-Oxo-Delta-1-Steroids + Donor-H2 (rxn17772; gapfilling)
H2O + CPD-8573 <=> Acetate + H+ + CPD-8572 (rxn17776; gapfilling)
H2O + Feruloyl-polysaccharides <=> 2 H+ + Ferulate + Polysaccharides (rxn17779; gapfilling)
H2O + Cutins <=> Cutin-Monomers (rxn17780; gapfilling)
H2O => (R)-3-Hydroxybutanoate (rxn17781; gapfilling)
H2O <=> Poly-3-hydroxyoctanoate (rxn17782; gapfilling)
3-ACYLOXYACYL-GROUP-OF-BACTERIAL-TOXIN <=> 3-HYDROXYACYL-GROUP-OF-BACTERIAL-TOXIN + Fatty-Acids (rxn17783; gapfilling)
H2O <=> Nucleoside-Monophosphates (rxn17791; gapfilling)
(nothing) <=> Nucleoside-Monophosphates (rxn17792; gapfilling)
RNASE-II-DEGRADATION-SUBSTRATE-MRNA <=> Nucleoside-Monophosphates (rxn17795; gapfilling)
H2O + RNA-DNA-hybrids <=> DNA-Holder + RNA-Fragments (rxn17796; gapfilling)
mRNAs-With-PolyA-Tails <=> AMP (rxn17798; gapfilling)
tRNA-precursors <=> Nucleoside-Monophosphates + tRNA-Holder (rxn17799; gapfilling)
H2O <=> 3-Prime-Ribonucleoside-Monophosphates (rxn17802; gapfilling)
H2O + Palmitoyl-proteins <=> Palmitate + General-Protein-Substrates (rxn17812; gapfilling)
Double-Stranded-DNAs <=> 5-phosphodinucleotides + 5-phosphooligonucleotides (rxn17813; gapfilling)
Double-Stranded-DNA-with-5-CC-3s <=> 5-phosphooligonucleotides (rxn17818; gapfilling)
H2O + Double-Stranded-DNAs <=> 3-phosphooligonucleotides + 5-hydroxyoligonucleotides (rxn17820; gapfilling)
DNA-Combined-With-Exogenous-DNA <=> Resolution-of-Recombinational-Junction (rxn17822; gapfilling)
H2O + Supercoiled-Plasma-DNAs <=> Linear-DNA-Duplexes (rxn17823; gapfilling)
H2O + DNA-With-Cyclobutane-Pyrimidine-Dimers <=> 5-Phospho-terminated-DNAs (rxn17824; gapfilling)
mRNAs <=> mRNA-Fragments (rxn17826; gapfilling)
H2O + tRNA-precursors <=> SS-Oligoribonucleotides + mature-tRNA (rxn17827; gapfilling)
RNASE-E-DEGRADATION-SUBSTRATE-MRNA <=> ssRNAs (rxn17828; gapfilling)
H2O + 2-O-Methyl-RNAs <=> Nucleoside-Monophosphates (rxn17830; gapfilling)
RNASE-III-MRNA-PROCESSING-SUBSTRATE <=> RNASE-III-PROCESSING-PRODUCT-MRNA + 2 ssRNAs (rxn17831; gapfilling)
H2O + RNA-DNA-hybrids <=> DNA-Holder + Nucleoside-Monophosphates (rxn17833; gapfilling)
H2O + Poly-A-Tails <=> Oligonucleotides (rxn17836; gapfilling)
tRNA-precursors <=> Ribonucleotides + tRNA-Holder (rxn17837; gapfilling)
2 H2O + 5S-RRNA-Precursors <=> Mature-5S-rRNAs + 2 Oligonucleotides (rxn17838; gapfilling)
H2O + 28S-rRNAs <=> 28S-rRNA-Fragments (rxn17840; gapfilling)
mRNAs <=> 2 ssRNAs (rxn17843; gapfilling)
H2O + tRNA-precursors <=> 3-phosphooligonucleotides + 5-hydroxyoligonucleotides (rxn17845; gapfilling)
H2O + Poly-A-Tails <=> 3'-AMP (rxn17846; gapfilling)
CPD0-2350 <=> Pre-tRNA-3-prime-half-molecules + Pre-tRNA-5-prime-half-molecules + tRNA-Introns (rxn17847; gapfilling)
H2O + H-M-glutaryl-CoA-reductase-phosphates <=> Phosphate + H-M-glutaryl-CoA-reductases (rxn17851; gapfilling)
H2O + Phospho-3-Methyl-2-Oxobut-Dehydrogenases <=> Phosphate + 3-Methyl-2-Oxobut-Dehydrogenases (rxn17852; gapfilling)
H2O + CPD-538 => L-Serine + H+ + Phosphoethanolamine (rxn17862; gapfilling)
H2O + Cyclic-3-5-Ribonucleoside-Monophosphates <=> H+ + Nucleoside-Monophosphates (rxn17864; gapfilling)
H2O + Cyclic-2-3-Ribonucleoside-Monophosphates <=> H+ + 2-Prime-Ribonucleoside-Monophosphates (rxn17865; gapfilling)
H2O + 2',3'-Cyclic GMP => H+ + guanosine 2'-monophosphate (rxn17866; gapfilling)
H2O + 2',3'-Cyclic CMP => H+ + 2'-Cytidylic acid (rxn17867; gapfilling)
H2O + 2',3'-Cyclic UMP => H+ + Uridine 2'-phosphate (rxn17868; gapfilling)
H2O + 1-Alkyl-sn-glycero-3-phosphoethanolamine <=> H+ + Aminoethanol + 1-Alkyl-sn-glycerol-3-phosphates (rxn17874; gapfilling)
CPD-13005 <=> Sulfate + CELLULOSE (rxn17889; gapfilling)
H2O + Mannan <=> mannobiose (rxn17892; gapfilling)
H2O + 16-alpha-D-Mannosyloligosaccharides <=> alpha-D-Mannose + alpha1,6-D mannobiose (rxn17893; gapfilling)
H2O + Blood-Group-SubstanceA <=> Oligosaccharides (rxn17894; gapfilling)
H2O + Glc3Man9GlcNAc2 <=> Glc2Man9GlcNAc2 + D-Glucose (rxn17896; gapfilling)
H2O + Protein-a-D-glucosyl-1-2-b-D-galactosyls <=> beta-D-Glucose + Protein-b-D-galactosyl-L-hydroxylysines (rxn17897; gapfilling)
H2O + Galactosaminoglycans <=> Oligomers-Of-Galactosamines (rxn17898; gapfilling)
H2O + DEXTRAN <=> Dextran-Fragments (rxn17899; gapfilling)
H2O + 3-Alpha-L-Fucosyl-NAc-Glycoprotein <=> L-Fucose + N-acetyl-a-D-glucosaminyl-glycoproteins (rxn17900; gapfilling)
H2O + Mannosyl9-Nacetylglucosaminyl2 => MANNOSE + Mannosyl8-Nacetylglucosaminyl2 (rxn17901; gapfilling)
2 H2O + Mannosyl5-N-acetyl-glucosamine2-R <=> 2 alpha-D-Mannose + Mannosyl3-N-acetyl-glucosamine2-R (rxn17902; gapfilling)
H2O + DEXTRAN <=> alpha-D-Glucose (rxn17903; gapfilling)
H2O => Amylotriose (rxn17904; gapfilling)
H2O + Polymannuronates <=> D-Mannuronate (rxn17906; gapfilling)
H2O + KDO-Containing-Capsular-Polysaccharides <=> Tetrasaccharides-with-repeating-units (rxn17907; gapfilling)
polysialic-acid <=> fragments-of-polysialic-acid (rxn17909; gapfilling)
H2O + Glc-Man9-GlcNAcs <=> Glcalpha1-3Man + Glc-Man8-GlcNAcs (rxn17910; gapfilling)
Chitosan <=> 2 Chitosan-fragments (rxn17912; gapfilling)
H2O + Pullulans <=> Panose (rxn17914; gapfilling)
H2O => MANNOSE (rxn17917; gapfilling)
H2O + Alpha-D-Glucuronides <=> Alcohols + GLUCURONATE (rxn17918; gapfilling)
H2O + Poly-ADP-Riboses <=> ADPribose + Oligo-ADP-Rib (rxn17924; gapfilling)
H2O + 3-Deoxyoctulosonyl-Lipopolysaccharides <=> KDO + Lipopolysaccharides (rxn17925; gapfilling)
H2O + Beta-Galactofuranosides <=> beta D-Galactose + RH (rxn17926; gapfilling)
H2O + CPD-7263 <=> Mannobiose + CPD-7265 (rxn17931; gapfilling)
(nothing) => D-Fructose (rxn17932; gapfilling)
H2O => D-Fructose (rxn17933; gapfilling)
H2O + beta-D-xylopyranosyl-(1->4)-beta-D-xylopyranosyl-(1->4)-beta-D-xylopyranose-oligosaccharide <=> beta-D-Xylose + beta-D-xylopyranosyl-(1->4)-beta-D-xylopyranose-oligosaccharide (rxn17934; gapfilling)
H2O + 7-beta-D-apiofuranosyl-(1->6)-beta-D-glucopyranosyloxy) isoflavonoid => H+ + beta-D-apiofuranosyl-(1->6)-D-glucose + dalnigrein (rxn17939; gapfilling)
H2O + Lambda-Carrageenan <=> neo-lambda-carratetraose + neo-lambda-carrahexaose (rxn17940; gapfilling)
(nothing) => MANNOSE (rxn17942; gapfilling)
H2O + Galactans <=> (1,6)-beta-galactobiose + beta-L-galactose (rxn17943; gapfilling)
(nothing) => GLUM (rxn17944; gapfilling)
H2O + Peptidoglycans <=> N-Acetyl-D-glucosamine + Peptidoglycan-With-Cleaved-Nac (rxn17945; gapfilling)
H2O + Sialyloligosaccharides <=> Neu5Ac + Oligosaccharides (rxn17946; gapfilling)
H2O + Beta-D-glucosides <=> beta-D-Glucose + Non-Glucosylated-Glucose-Acceptors (rxn17947; gapfilling)
H2O + Galactosylated-Galactose-Acceptors <=> beta D-Galactose + Non-Galactosylated-Galactose-Acceptors (rxn17950; gapfilling)
H2O + Alpha-D-Mannosides <=> alpha-D-Mannose + RH (rxn17951; gapfilling)
H2O + Beta-D-Mannosides <=> beta-D-Mannose + RH (rxn17952; gapfilling)
beta-D-Xylose => H2O + 1-4-D-xylooligosaccharides (rxn17960; gapfilling)
H2O + Beta-D-fucosides <=> beta-D-Fucose + RH (rxn17961; gapfilling)
H2O + Alpha-L-Rhamnosides <=> alpha-L-Rhamnose + RH (rxn17962; gapfilling)
H2O + Beta-L-Rhamnosides <=> beta-L-Rhamnose + RH (rxn17963; gapfilling)
H2O + Fucoidans <=> Fucoses + Oligosaccharides + a-fucose-sulfate (rxn17964; gapfilling)
H2O + D-GALACTOSYL-D-GALACTOSYL-D-GLUCOSYL-N-A <=> beta D-Galactose + Lactosyl-Ceramides (rxn17965; gapfilling)
H2O + ALPHA_ACETYLGLUCOSAMINIDES <=> N-acetyl-alpha-D-glucosamine + RH (rxn17968; gapfilling)
H2O + N-Acetyl-beta-D-Hexosaminides <=> N-acetyl-beta-D-hexosamines + RH (rxn17969; gapfilling)
H2O + beta-Acetylgalactosaminides <=> N-acetyl-D-galactosamine + RH (rxn17971; gapfilling)
H2O + 3-D-glucuronosyl-N2-,6-disulo-beta-D-glucosamine <=> GLUCURONATE + N6-O-disulfo-D-glucosamine (rxn17974; gapfilling)
H2O + Pullulans <=> alpha-D-glucopyranosyl-(1->4)-[alpha-D-glucopyranosyl-(1->6)]-D-glucose (rxn17976; gapfilling)
Beta-D-glucan-w-C-3-substitution <=> 2 Beta-D-Glucans (rxn17978; gapfilling)
H2O => Maltotetraose (rxn17979; gapfilling)
H2O + Levan <=> Levanbiose (rxn17981; gapfilling)
H2O + Levan <=> Fructooligosaccharides (rxn17982; gapfilling)
H2O => Maltose (rxn17983; gapfilling)
H2O + DEXTRAN <=> Glucose (rxn17985; gapfilling)
H2O + 1-2-Beta-D-Glucans <=> Oligosaccharides (rxn17986; gapfilling)
H2O + 1-3-D-xylooligosaccharides <=> beta-D-Xylose (rxn17987; gapfilling)
H2O + Lichenin <=> Short-glucans (rxn17988; gapfilling)
(nothing) => beta-D-Glucose (rxn17989; gapfilling)
1-6-beta-D-Glucan <=> Oligomers-Of-16beta-D-Glucans (rxn17990; gapfilling)
H2O + Mannan <=> 16-Alpha-D-Mannan-Backbones + MANNOSE (rxn17992; gapfilling)
Mannan <=> Short-Mannan (rxn17993; gapfilling)
(nothing) => beta-D-Fructose (rxn17996; gapfilling)
(nothing) => alpha-D-Glucose (rxn18001; gapfilling)
H2O => Gal-1->2-(GlcUA-1->2)-Man-1->3-Gal (rxn18002; gapfilling)
H2O + Arabinogalactan <=> a-galctotetrose (rxn18003; gapfilling)
H2O + O-[-2-acetamido-3-O-(D-1-carboxyethyl)-2-deoxy-beta-D-glucopyranosyl]-2-deoxy-D-glucose <=> N-Acetyl-D-glucosamine + N-Acetylmuramate (rxn18005; gapfilling)
H2O + DEXTRAN <=> Brachiose (rxn18006; gapfilling)
H2O + DEXTRAN <=> Isomaltosaccharide (rxn18007; gapfilling)
H2O + a-glycopeptide-D-mannosyl-Nsup4sup-N-ace <=> CPD-14375 + N-acetyl-D-glucosamine-asparagine (rxn18008; gapfilling)
H2O + CPD-10685 <=> 3-O-beta-D-galactosyl-N-acetyl-alpha-D-galactosamine + Protein-L-serines (rxn18009; gapfilling)
H2O => Maltohexaose (rxn18011; gapfilling)
H2O + L-Arabinans <=> 1-5-L-Arabinooligosaccharides (rxn18012; gapfilling)
H2O + Pyrimidine-nucleotides <=> ribose-5-phosphate + Pyrimidines (rxn18014; gapfilling)
H2O + DNA-With-Hypoxanthines <=> HYXN + AP-Site-Created (rxn18015; gapfilling)
H2O + DNA-With-Pyrimidine-Dimers <=> DNA-containing-abasic-Sites (rxn18016; gapfilling)
H2O + DNA-with-Alkylated-Adenines <=> 3-Methyladenine + DNA-N (rxn18017; gapfilling)
H2O + Alkylated-DNAs <=> Alkylated-Bases + DNA-N (rxn18018; gapfilling)
H2O + DNA-containing-diamino-hydro-formamidops <=> 2,6-diamino-4-hydroxy-5-formamidopyrimidine + DNA-N (rxn18019; gapfilling)
H2O + epoxides <=> glycols (rxn18021; gapfilling)
H2O + 1-Alkenylglycerophosphoethanolamines <=> Glycerophosphoethanolamine + Aldehydes (rxn18023; gapfilling)
H2O <=> Amino-Acids-20 (rxn18026; gapfilling)
(nothing) <=> Amino-Acids-20 (rxn18027; gapfilling)
H2O + Protein-With-N-Terminal-Tryptophans <=> L-Tryptophan + H+ + Peptides (rxn18030; gapfilling)
H2O + Protein-With-N-Terminal-Met <=> L-Methionine + H+ + Peptides (rxn18031; gapfilling)
H2O + Protein-With-N-Terminal-D-AminoAcids <=> H+ + D-Amino-Acids + Peptides (rxn18032; gapfilling)
(nothing) <=> POLYPEPTIDE (rxn18033; gapfilling)
(nothing) <=> Alpha-Amino-Acids (rxn18034; gapfilling)
H2O + L-PROLYL-PEPTIDES <=> L-Proline + Peptides (rxn18036; gapfilling)
H2O + L-Glutamyl-Peptides <=> L-Glutamate + 2 H+ + Peptides (rxn18037; gapfilling)
H2O + Dipeptides-With-Met-Amino <=> L-Methionine + Amino-Acids-20 (rxn18038; gapfilling)
H2O + met-ala <=> L-Alanine + L-Methionine (rxn18039; gapfilling)
H2O + gly-asn <=> Glycine + L-Asparagine (rxn18041; gapfilling)
H2O + gly-pro <=> Glycine + L-Proline (rxn18042; gapfilling)
H2O + Glu-Glu <=> 2 L-Glutamate (rxn18043; gapfilling)
H2O + ala-thr <=> L-Alanine + L-Threonine (rxn18044; gapfilling)
H2O + gly-glu <=> L-Glutamate + Glycine (rxn18045; gapfilling)
H2O + Dipeptides-With-Hist-C-Terminal-Position <=> L-Histidine + Amino-Acids-20 (rxn18047; gapfilling)
H2O + Dipeptides-With-Asp-At-N-Terminal <=> L-Aspartate + Amino-Acids-20 (rxn18048; gapfilling)
H2O + Dipeptides-With-Proline-Carboxy <=> L-Proline + Amino-Acids-20 (rxn18049; gapfilling)
Peptides-with-pro-in-3rd-position <=> Peptides + Prolyltripeptides (rxn18053; gapfilling)
H2O + OLIGOPEPTIDES <=> DIPEPTIDES + Peptides (rxn18054; gapfilling)
H2O + Tetrapeptides <=> 2 DIPEPTIDES (rxn18056; gapfilling)
H2O => CPD-10301 (rxn18058; gapfilling)
H2O + OLIGOPEPTIDES <=> Amino-Acids-20 + Peptides (rxn18059; gapfilling)
H2O <=> Basic-Amino-Acids (rxn18062; gapfilling)
H2O + Folate <=> Pteroic acid + Glutamates (rxn18064; gapfilling)
H2O <=> Alpha-Amino-Acids (rxn18065; gapfilling)
H2O + N-Acetyl-D-glucosaminyl-N-acetylmuramoyl-L-Ala-D-glutamyl-6-carboxy- L-lysyl-D-alanine <=> D-Alanine + N-Acetyl-D-glucosaminyl-N-acetylmuramoyl-L-Ala-D-glutamyl-6-carboxy- L-lysine (rxn18066; gapfilling)
H2O + UDPMurAc(oyl-L-Ala-D-gamma-Glu-L-Lys-D-Ala-D-Ala) <=> D-Alanine + UDP-Mur2Ac(oyl-L-Ala-g-D-Glu-L-Lys-D-Ala) (rxn18067; gapfilling)
H2O <=> Aromatic-Amino-Acids (rxn18068; gapfilling)
H2O + Protein-Amino-Acids <=> L-2-AMINO-ACID + Peptides (rxn18069; gapfilling)
H2O => L-Glutamate (rxn18071; gapfilling)
H2O + N-acetylmuramoyl-L-ala-D-glu-(L)-meso-diaminopimelic acid -(L)-D-ala <=> meso-diaminopimelic acid-(L)-D-ala + N-acetylmuramoyl-L-ala-D-glu (rxn18072; gapfilling)
H2O + Ubiquitin-C-terminal-thioesters <=> Thiols + Ubiquitins (rxn18073; gapfilling)
H2O => Aspartate (rxn18074; gapfilling)
H2O => N-Formyl-L-methionine (rxn18076; gapfilling)
Protein-gamma-glutamates <=> L-Glutamate + Peptides (rxn18077; gapfilling)
H2O + Caseins <=> Peptides (rxn18078; gapfilling)
C4-Proteins <=> C4a-Proteins + C4b-Proteins (rxn18080; gapfilling)
Type-1-transmemberane-domains <=> Cleaved-type-1-transmembrane-domains (rxn18081; gapfilling)
MONOMER-12980 <=> MONOMER-12982 (rxn18082; gapfilling)
Hydrophobic-amino-acid-esters <=> 2 Non-polar-amino-acids (rxn18083; gapfilling)
MONOMER-12970 <=> MONOMER-12971 + MONOMER-12972 + MONOMER-12973 + MONOMER-12974 + MONOMER-12975 (rxn18084; gapfilling)
MONOMER-12959 <=> MONOMER-12961 + MONOMER-12962 + MONOMER-12963 + MONOMER-12964 + MONOMER-12965 + MONOMER-12966 + MONOMER-12967 + MONOMER-12968 (rxn18085; gapfilling)
MONOMER-12955 <=> MONOMER-12956 + MONOMER-12957 + MONOMER-12958 (rxn18086; gapfilling)
SpoIVB-peptidase-precursors <=> SpoIVB-peptidases (rxn18087; gapfilling)
MONOMER-13622 <=> MONOMER-13623 + Peptides (rxn18089; gapfilling)
Factor-X <=> Factor-Xa (rxn18090; gapfilling)
Factor-IX <=> Factor-IXa (rxn18091; gapfilling)
H2O + Synthetic-Tetradecapeptide-Renins <=> Angiotensin I + Cleaved-Synthetic-Tetradeca-Renins (rxn18099; gapfilling)
Prothrombins <=> 2 Peptides + Thrombins (rxn18101; gapfilling)
plasminogen <=> Plasmins (rxn18102; gapfilling)
Fibrin <=> Peptides (rxn18104; gapfilling)
protein-precursor <=> mature-protein (rxn18107; gapfilling)
OLIGOPEPTIDES <=> 2 Peptides (rxn18109; gapfilling)
LIMULUS-CLOTTING-FACTOR-B <=> Activated-Factor-B (rxn18110; gapfilling)
H2O + limulus-proclotting-enzyme <=> Active-Clotting-Enzyme (rxn18111; gapfilling)
H2O + coagulogen <=> Coagulin + Peptides (rxn18112; gapfilling)
repressor-LexA <=> Cleaved-Repressor-LexA (rxn18114; gapfilling)
H2O + Peptides-with-Leader-Sequence <=> Leader-Sequences + Peptides (rxn18115; gapfilling)
H2O + TRYPSINOGENS <=> Peptides + trypsins (rxn18117; gapfilling)
Factor-V <=> Factor-Va (rxn18118; gapfilling)
H2O + viral-precursor-polyprotein <=> viral-precursor-polyprotein-fragments (rxn18119; gapfilling)
H2O + larger-subunit-of-tyrosine-aminotransfer <=> Smaller-Subunit-Tyrosine-Aminotransfer (rxn18122; gapfilling)
H2O + Factor-X <=> Factor-Xa (rxn18123; gapfilling)
H2O + poliovirus-polyprotein <=> Poliovirus-Polyprotein-Fragments (rxn18124; gapfilling)
H2O + picornavirus-polyprotein <=> Picornavirus-Polyprotein-Fragments (rxn18125; gapfilling)
H2O + pro-interleukin-1beta <=> Mature-1L-1beta (rxn18126; gapfilling)
H2O + Bleomycins <=> Deamido-bleomycins (rxn18127; gapfilling)
H2O + helper-component-proteinease <=> Cleaved-Helper-Comp-Proteinease + Peptides (rxn18128; gapfilling)
H+ <=> Peptides (rxn18129; gapfilling)
Norovirus-ORF1 <=> 3C-like-protease + NTPase + Protein-p22 + Protein-p48 + RNA-directed-RNA-polymerase (rxn18130; gapfilling)
Angiotensinogens <=> Angiotensin I + Cleaved-Angiotensinogen (rxn18132; gapfilling)
H2O + prohormone <=> Hormones (rxn18133; gapfilling)
H2O + alpha-Factor <=> 2 Peptides (rxn18135; gapfilling)
H2O + Prolipoproteins <=> Lipoproteins + cleaved-lipoprotein-signal-peptide (rxn18136; gapfilling)
Hemoglobins <=> Fe-protoporphyrin IX + Globin-Fragments (rxn18138; gapfilling)
H2O + Caseins <=> 2 Peptides (rxn18139; gapfilling)
type-IV-prepillin <=> Cleaved-Type-IV-Prepillins + Peptides (rxn18140; gapfilling)
Glu-plasminogens <=> Peptides + Plasmins (rxn18142; gapfilling)
H2O + Peptidoglycans <=> N-Acetylmuramate + Peptides (rxn18147; gapfilling)
H2O + O-Sialoglycoproteins <=> Peptides (rxn18150; gapfilling)
H2O + synaptobrevin <=> Peptide-Group (rxn18154; gapfilling)
big-endothelin <=> Peptides + endothelin-1 (rxn18156; gapfilling)
a peptidoglycan with pentaglycine bridge <=> a fragment of peptidoglycan with cleaved pentaglycine bridge (rxn18157; gapfilling)
TNF-alpha <=> active-TNF (rxn18159; gapfilling)
H2O + Charged-fMET-tRNAs <=> Formate + L-Methionylaminoacyl-tRNAs (rxn18160; gapfilling)
H2O + CPD-198 <=> L-Glutamate + Long-Chain-Carboxylates (rxn18163; gapfilling)
H2O + CPD-571 <=> Aminoethanol + Long-Chain-Carboxylates (rxn18164; gapfilling)
H2O + H+ + Glycosphingolipids <=> Fatty-Acids + Lyso-Glycosphingolipids (rxn18165; gapfilling)
H2O + Bz-Arg-p-nitroanilide <=> H+ + p-Nitroaniline + N-benzoyl-D-arginine (rxn18167; gapfilling)
H2O + N-Acetylarylalkylamines <=> Acetate + Arylalkylamines (rxn18168; gapfilling)
H2O + 2 H+ + N-Carbamoyl-D-Amino-Acids <=> CO2 + NH3 + D-Amino-Acids (rxn18169; gapfilling)
H2O + A-PHTHALYLAMIDE <=> Phthalate + Substituted amine (rxn18170; gapfilling)
H2O + H+ + N-ACYL-D-AMINO-ACID <=> Acids + D-Amino-Acids (rxn18171; gapfilling)
H2O + H+ + N-Acyl-D-glutamate <=> D-Glutamate + Carboxylates (rxn18172; gapfilling)
H2O + H+ + N-ACYL-D-ASPARTATE <=> D-Aspartate + Carboxylates (rxn18173; gapfilling)
H2O + 2 H+ + N-Carbamoyl-L-Amino-Acids <=> CO2 + NH3 + L-2-AMINO-ACID (rxn18174; gapfilling)
H2O + o-Aminomuconate => NH3 + (2Z)-5-oxohex-2-enedioate (rxn18182; gapfilling)
H2O + Nucleoside-Triphosphates <=> PPi + 2 H+ + Nucleoside-Monophosphates (rxn18183; gapfilling)
H2O + 2-hydroxy-dATP => PPi + H+ + 2-Hydroxy-dAMP (rxn18184; gapfilling)
H2O + P-Nitrophenyl-5-Nucleotides <=> H+ + PNP + Nucleoside-Monophosphates (rxn18185; gapfilling)
H2O + Pyrophosphate-inositol-phosphates <=> Phosphate + Myo-inositol-polyphosphates (rxn18187; gapfilling)
H2O + S-2-Haloacids <=> Halides + S-2-Hydroxyacids1 (rxn18914; gapfilling)
H2O + R-2-Haloacids <=> Halides + S-2-Hydroxyacids1 (rxn18915; gapfilling)
O2 + 3-Sulfocatechol => H+ + Sulfo-Aldehydes (rxn18918; gapfilling)
(D)-4-hydroxy-4-methyl-2-oxoglutarate <=> 2 Pyruvate (rxn18930; gapfilling)
3-Hydroxy-octanoyl-ACPs <=> H2O + (2E)-Octenoyl-[acp] (rxn18936; gapfilling)
R-3-Hydroxypalmitoyl-ACPs <=> H2O + H+ + (2E)-Hexadecenoyl-[acp] (rxn18937; gapfilling)
(nothing) <=> CPD-12980 (rxn18938; gapfilling)
Polysaccharides-with-L-guluronates <=> H2O + CPD-12981 (rxn18939; gapfilling)
Alpha-D-Glucans <=> beta-D-Glucose + 1,5-Anhydro-D-fructose (rxn18941; gapfilling)
(nothing) <=> CPD-12985 (rxn18942; gapfilling)
N-ACETYLNEURAMINATE-GLYCOSIDES <=> 2,7-Anhydro-alpha-N-acetylneuraminic acid + ALPHA-SIALYL-GROUPS (rxn18943; gapfilling)
(nothing) <=> DFA IV (rxn18944; gapfilling)
(nothing) => DFA I (rxn18946; gapfilling)
(nothing) => DFA III (rxn18947; gapfilling)
(nothing) <=> CPD-11244 (rxn18949; gapfilling)
Chondroitin-Sulfate-A <=> 4-Deoxy-beta-D-gluc-4-enuronosyl-(1,3)-N-acetyl-D-galactosamine 4-sulfate (rxn18950; gapfilling)
(nothing) => 4-Deoxy-beta-D-gluc-4-enuronosyl-(1,3)-N-acetyl-D-galactosamine 4-sulfate (rxn18951; gapfilling)
(nothing) => delta4,5-unsaturated trigalacturonate (rxn18952; gapfilling)
Polysaccharides-mannuronate-residues <=> H2O + Oligosaccharides-4-deoxy-L-erythrohex (rxn18953; gapfilling)
H2O + H+ + 23-Diaminopropanoate => 2 NH3 + Pyruvate (rxn18960; gapfilling)
H2O + L-2-Amino-4-chloropent-4-enoate <=> NH3 + H+ + Cl- + 2-keto-4-pentenoate (rxn18962; gapfilling)
Aliphatic-Aldoximes <=> H2O + H+ + Aliphatic-Nitriles (rxn18963; gapfilling)
H2O + CPD-608 <=> AMP + H+ + Carboxylates (rxn18966; gapfilling)
CPD-1062 <=> CPD-841 (rxn18980; gapfilling)
S-2-METHYLACYL-COA <=> R-2-METHYLACYL-COA (rxn18981; gapfilling)
Proteins-with-incorrect-disulfides <=> Proteins-with-correct-disulfides (rxn18983; gapfilling)
ATP + Double-Stranded-DNAs <=> ADP + Phosphate + Negatively-super-coiled-DNAs (rxn18991; gapfilling)
2 H+ + 6-Hydroxynicotinate + Reduced-ferredoxins => 1,4,5,6-Tetrahydro-6-oxonicotinate + Oxidized-ferredoxins (rxn18992; gapfilling)
H2O + 6-Phospho-b-D-galactosides <=> 6-Phospho-D-galactose + Alcohols (rxn18993; gapfilling)
ATP + Pyrrolysine + PYL-tRNA <=> PPi + AMP + H+ + Charged-PYL-tRNAs (rxn18997; gapfilling)
H2O + Orthophosphoric-Monoesters <=> Phosphate + H+ + Alcohols (rxn19037; gapfilling)
H2O + H+ + Acyl-L-Lysines <=> L-Lysine + Carboxylates (rxn19052; gapfilling)
H2O + N-Acetyl-Peptides <=> 2 H+ + N-Acylated-Amino-Acids + Peptides (rxn19054; gapfilling)
H2O + 3-Acyl-pyruvates <=> Pyruvate + Carboxylates (rxn19070; gapfilling)
H2O + ADP-SUGARS <=> AMP + H+ + Alpha-D-aldose-1-phosphates (rxn19078; gapfilling)
Agaritine + Non-Glutamylated-Glutamyl-Acceptors <=> H+ + 4-Hydroxymethylphenylhydrazine + Gamma-Glutamylated-Glutamyl-acceptors (rxn19079; gapfilling)
H2O + Prot-Alanines <=> L-Alanine + Peptides (rxn19083; gapfilling)
NAD + hexanol <=> NADH + H+ + hexanal (rxn19093; gapfilling)
O2 + 1-Dodecanol => H2O2 + Dodecanal (rxn19100; gapfilling)
Alditols + NAD-P-OR-NOP <=> H+ + Aldoses + NADH-P-OR-NOP (rxn19120; gapfilling)
NAD + D-Aldoses <=> NADH + H+ + D-Aldonolactones (rxn19125; gapfilling)
O2 + 2 H+ + Octane + Reduced-Rubredoxins <=> H2O + 1-Octanol + Oxidized-Rubredoxins (rxn19133; gapfilling)